Reaction: H2O + 2-Aminobenzoyl-LQQP-3-nitrotyrosine-D <-> QP-3-nitrotyrosine-D + 2-Aminobenzoyl-LQ (SABIO-RK)

Hordeum vulgare: Cysteine endopeptidases (EC 3.4.22). Source: Substrate specificity of barley cysteine endoproteases EP-A and EP-B (PMID 9576795).
  H2O + 2-Aminobenzoyl-LQQP-3-nitrotyrosine-D => 2-Aminobenzoyl-LQ + QP-3-nitrotyrosine-D
  2-Aminobenzoyl-LQQP-3-nitrotyrosine-D + H2O => QP-3-nitrotyrosine-D + 2-Aminobenzoyl-LQ